EC 2.1.1.133: precorrin-4 C11-methyltransferase (BRENDA)
Reaction: S-adenosyl-L-methionine + precorrin-4 = S-adenosyl-L-homocysteine + precorrin-5
Class: Transferases > Transferring one-carbon groups > Methyltransferases
Synonyms: Methyltransferase, precorrin 2- (Pseudomonas denitrificans clone pXL151), Cobalt-precorrin-4 methyltransferase, S-Adenosyl-L-methionine-dependent cobalt-precorrin-4 transmethylase, Methyltransferase (Pseudomonas denitrificans clone pXL151 gene cobF reduced), Protein (Pseudomonas denitrificans clone pXL151 gene cobF reduced), Precorrin-3 methylase
BRENDA pathways: vitamin B12 metabolism
KEGG pathways: Porphyrin metabolism
MetaCyc pathways: cob(II)yrinate a,c-diamide biosynthesis II (late cobalt incorporation)

Protein in Pseudomonas denitrificans (nom. rej.): studied in [Roessner 1995]; cobM (P21922) [Crouzet 1990, Debussche 1993]
Natural substrates and products in Pseudomonas denitrificans (nom. rej.): S-Adenosyl-L-methionine + precorrin-4 -> ? (enzyme in the biosynthesis of vitamin B12) [Roessner 1995, Debussche 1993]; S-Adenosyl-L-methionine + precorrin-4 -> ? (the enzyme is involved in the cobalamin pathway) [Crouzet 1990]
Substrates and products in Pseudomonas denitrificans (nom. rej.): S-adenosyl-L-methionine + precorrin-4 -> S-adenosyl-L-homocysteine + precorrin-5 [Roessner 1995, Crouzet 1990, Debussche 1993]
Subunits in Pseudomonas denitrificans (nom. rej.): dimer (2 * 26862, calculation from nucleotide sequence) [Roessner 1995]; dimer (x * 31000, SDS-PAGE) [Debussche 1993]
Molecular weight in Pseudomonas denitrificans (nom. rej.): 26862 Da (2 * 26862, calculation from nucleotide sequence) [Roessner 1995]; 31000 Da (x * 31000, SDS-PAGE) [Debussche 1993]
Cloning in Pseudomonas denitrificans (nom. rej.): overexpression in Escherichia coli [Roessner 1995]

References:
[Roessner 1995] Roessner, C.A.; Spencer, J.B.; Ozaki, S.; Min, C.; Atshaves, B.P.; Nayar, P.; Anousis, N.; Stolowich, N.J.; Holderman, M.T.; Scott, A.I. Overexpression in Escherichia coli of 12 vitamin B12 biosynthetic enzymes (1995), Protein Expr. Purif., 6, 155-163.
[Crouzet 1990] Crouzet, J.; Cameron, B.; Cauchois, L.; Rigault, S.; Rouyez, M.C.; Blanche, F.; Thibaut, D.; Debussche, L. Genetic and sequence analysis of an 8.7-kilobase Pseudomonas denitrificans fragment carrying eight genes involved in transformation of precorrin-2 to cobyrinic acid (1990), J. Bacteriol., 172, 5980-5990.
[Debussche 1993] Debussche, L.; Thibaut, D.; Cameron, B.; Crouzet, J.; Blanche, F. Biosynthesis of the corrin macrocycle of coenzyme B12 in Pseudomonas denitrificans (1993), J. Bacteriol., 175, 7430-7440.